PhhR regulon
Pseudomonas putida KT2440, CollecTF

Regulator gene: Q88EH4

Activated targets (3):
- PP_4490: site TGTAAAATTATCGTTACG at NC_002947.3:5101744-5101761, Beta-gal reporter assay, DNAse footprinting, EMSA, PSSM site search, Site directed mutagenesis, PMID 17217960; site ACAAAAACTGTGTTTCCG at NC_002947.3:5101686-5101703, Beta-gal reporter assay, DNAse footprinting, EMSA, PSSM site search, PMID 17217960
- PP_3122: site GTTTTGTAAAAATTATCAATCGATGA at NC_002947.3:3533196-3533221, Beta-gal reporter assay, DNAse footprinting, EMSA, Isothermal titration calorimetry, PSSM site search, PMID 19781550; site TTGCGGTGAAGATGTCTGCACACGCT at NC_002947.3:3533249-3533274, Beta-gal reporter assay, DNAse footprinting, EMSA, Isothermal titration calorimetry, PSSM site search, PMID 19781550
- PP_3434: site AGGTTGTCGAGGATGTGTTCGACGTG at NC_002947.3:3891176-3891201, Beta-gal reporter assay, Isothermal titration calorimetry, PSSM site search, PMID 19781550; site TGGCTGCTGGCCTGCATTTCACGTTC at NC_002947.3:3891125-3891150, Beta-gal reporter assay, Isothermal titration calorimetry, PSSM site search, PMID 19781550
